# Aquaporin-2 (gene AQP2, UniProt P41181, HMDBP02881, locus 12q12-q13); also called ADH water channel, AQP-2, AQP-CD, Aquaporin-CD, Collecting duct water channel protein, WCH-CD, Water channel protein for renal collecting duct

Organism: Homo sapiens
Type: enzyme
Location: Multi-pass membrane protein; Multi-pass membrane protein; Apical cell membrane; Cytoplasmic vesicle membrane
General function: Involved in transporter activity
Specific function: Forms a water-specific channel that provides the plasma membranes of renal collecting duct with high permeability to water, thereby permitting water to move in the direction of an osmotic gradient
Domains: MIP (PF00230)

## Pathways
Amiloride Action Pathway (SMP00133); Bendroflumethiazide Action Pathway (SMP00090); Blue diaper syndrome (SMP00583); Bumetanide Action Pathway (SMP00088); Chlorothiazide Action Pathway (SMP00078); Chlorthalidone Action Pathway (SMP00122); Cyclothiazide Action Pathway (SMP00103); Cystinuria (SMP00723); Eplerenone Action Pathway (SMP00135); Ethacrynic Acid Action Pathway (SMP00097); Furosemide Action Pathway (SMP00115); Glucose Transporter Defect (SGLT2) (SMP00184); Hartnup Disorder (SMP00189); Hydrochlorothiazide Action Pathway (SMP00100); Hydroflumethiazide Action Pathway (SMP00108); Iminoglycinuria (SMP00193); Indapamide Action Pathway (SMP00110); Kidney Function (SMP00483); Lysinuric Protein Intolerance (SMP00197); Lysinuric protein intolerance (LPI) (SMP00585); Methyclothiazide Action Pathway (SMP00081); Metolazone Action Pathway (SMP00105); Polythiazide Action Pathway (SMP00080); Quinethazone Action Pathway (SMP00091); Spironolactone Action Pathway (SMP00134); Torsemide Action Pathway (SMP00118); Triamterene Action Pathway (SMP00132); Trichlormethiazide Action Pathway (SMP00121)

## Associated metabolites
Water

## Gene Ontology
Component: membrane; cell part; integral to membrane; intrinsic to membrane; membrane part
Function: transporter activity
Process: transport; establishment of localization; transmembrane transport

## References
PMID 15489334, PMID 8882880, PMID 9402087, PMID 16845277, PMID 8140421, PMID 7522228, PMID 7524315, PMID 7510718, PMID 11929850, PMID 12194985, PMID 9302264, PMID 9048343, PMID 9550615, PMID 9649557, PMID 9745427, PMID 12191971, PMID 12050236, PMID 15509592, PMID 16120822, PMID 16361827, PMID 19585583, PMID 19701945